Reaction: S-adenosyl-L-homocysteine + H(+) + an N4-methylcytosine in DNA = S-adenosyl-L-methionine + DNA-Cytosines
Mass and charge balanced.
Compounds:
- S-adenosyl-L-homocysteine (MNXM1102167; chebi:57856), C14H20N6O5S, charge 0, SMILES NC1=NC=NC2=C1N=CN2[C@@H]1O[C@H](CSCC[C@H]([NH3+])C(=O)[O-])[C@@H](O)[C@H]1O
- H(+) (MNXM1; mnx:PROTON), H, charge 1, SMILES [H+]
- an N4-methylcytosine in DNA (MNXM739898; metacycM:DNA-N4-Methylcytosine), C10H13N3O10P2*2, charge -2, SMILES [*]OP(=O)([O-])OC[C@H]1O[C@@H](N2C=CC(NC)=NC2=O)C[C@@H]1OP(=O)([O-])O[*]
- S-adenosyl-L-methionine (MNXM1363767; chebi:59789), C15H23N6O5S, charge 1, SMILES C[S+](CC[C@H]([NH3+])C(=O)[O-])C[C@H]1O[C@@H](N2C=NC3=C2N=CN=C3N)[C@H](O)[C@@H]1O
- DNA-Cytosines (MNXM511576; seedM:cpd26892), C9H11N3O10P2*2, charge -2, SMILES [*]OP(=O)([O-])OC[C@H]1O[C@@H](N2C=CC(N)=NC2=O)C[C@@H]1OP(=O)([O-])O[*]

The same reaction in each source database:
- ModelSEED: S-Adenosyl-L-methionine + DNA-Cytosines = S-Adenosyl-homocysteine + H+ + DNA-N4-Methylcytosine

Names: restriction-modification system; 2.1.1.113-RXN.c; DNA[cytosine-N4]methyltransferase; S-adenosyl-L-methionine:DNA-cytosine 4-N-methyltransferase; S-adenosyl-L-methionine:DNA-cytosine N4-methyltransferase; m4C-forming MTase; modification methylase; site-specific DNA-methyltransferase (cytosine-N4-specific); site-specific DNA-methyltransferase (cytosine-N(4)-specific)
EC numbers: 2.1.1.113 (site-specific DNA-methyltransferase (cytosine-N(4)-specific))
Source identifiers: ModelSEED rxn17403
MetaNetX MNXR174004
